Curated chemical-gene interactions, Comparative Toxicogenomics Database
Organism: Mus musculus

Interactions in context:
- the compound inhibits the reaction [Doxorubicin results in decreased expression of AMBRA1 protein] (PMID 39725191)
- the compound inhibits the reaction [Doxorubicin results in increased expression of BAX protein] (PMID 39725191)
- the compound inhibits the reaction [Doxorubicin results in decreased expression of BCL2 protein] (PMID 39725191)
- the compound inhibits the reaction [Doxorubicin results in increased cleavage of CASP3 protein] (PMID 39725191)
- the compound inhibits the reaction [Doxorubicin results in decreased expression of PINK1 protein] (PMID 39725191)
- the compound inhibits the reaction [Doxorubicin results in decreased expression of PRKN protein] (PMID 39725191)
- the compound inhibits the reaction [Doxorubicin results in increased expression of SQSTM1 protein] (PMID 39725191)

Effects on cell and tissue processes:
- the compound inhibits the reaction [Doxorubicin affects protein lipidation involved in autophagosome assembly], in Heart (PMID 39725191)
- 3-methyladenine inhibits the reaction [the compound inhibits the reaction [Doxorubicin affects protein lipidation involved in autophagosome assembly]], in Heart (PMID 39725191)
- the compound inhibits the reaction [Doxorubicin affects regulation of cell size], in Heart (PMID 39725191)

Compound: 3,8-dihydroxy-6H-dibenzo(b,d)pyran-6-one (MeSH C026423)
